superpathway of pantothenate and coenzymeA biosynthesis

Organisms with evidence: Arabidopsis thaliana
Source: PlantCyc 17.0

Reactions in order:
[phosphopantothenate biosynthesis I]
1. a 5,10-methylenetetrahydrofolate + 3-methyl-2-oxobutanoate + H2O <=> 2-dehydropantoate + a tetrahydrofolate (EC 2.1.2.11; 3-CH3-2-OXOBUTANOATE-OH-CH3-XFER-RXN)
   enzyme: ketopantoate hydroxymethyltransferase [Arabidopsis thaliana], encoded by PANB2 (AT3G61530); evidence: PMID 14675432. Note: The Arabidopsis thaliana PANB2 gene was shown to complement the E. coli panB mutant Hfr3000 YA139 (deficient in ketopantoate hydroxymethyltransferase) as effectively as the wildtype E. coli panB gene.
   enzyme: ketopantoate hydroxymethyltransferase [Arabidopsis thaliana], encoded by PANB1 (AT2G46110); evidence: PMID 14675432. Note: The Arabidopsis thaliana PANB1 gene was shown to complement the E. coli panB mutant Hfr3000 YA139 (deficient in ketopantoate hydroxymethyltransferase) as effectively as the wildtype E. coli panB gene.
2. 2-dehydropantoate + NADPH + H+ => (R)-pantoate + NADP+ (EC 1.1.1.169; 2-DEHYDROPANTOATE-REDUCT-RXN)
   no enzyme is linked to this step in the database
3. β-alanine + (R)-pantoate + ATP => H+ + (R)-pantothenate + pyrophosphate + AMP (EC 6.3.2.1; PANTOATE-BETA-ALANINE-LIG-RXN)
   enzyme: pantoate:β-alanine ligase [Lotus japonicus], gene not recorded; activated by palmitate; inhibited by (R)-pantoate (uncompetitive); evidence: PMID 10417331. Note: The gene Lotus japonicus PANC encoding the homodimeric pantothenate synthetase (PS) was isolated and expressed in panC- Escherichia coli strain (AT1371). Optimal activity of the recombinant protein was found at pH 7.5. A sharp decrease in activity is observed towards more acidic pH (nil at pH 7.0), whereas only a slight decrease is observed towards higher pH (75% activity left at pH 9.0). This pH optimum is surprising as the protein is postulated to be in the cytosol of plant cells, which has a pH of about neutral. The steady-state kinetics of the recombinant enzyme shows normal saturation kinetics for β-alanine, whereas pantoate inhibits the enzyme at concentrations above about 0.5 mM. The Km*app of pantoate at saturating β-alanine concentration was 44 μM. The Km*app of β-alanine is dependent on pantoate concentration and is 441 μM at 20 mM pantoate and 986 μM at 0.5 mM pantoate. However, the ratio of Vmax/Km*app for β-alanine remains essentially unchanged. Pantothenate and oxopantoate have no inhibitory effect.
   enzyme: pantoate:β-alanine ligase [Arabidopsis thaliana], encoded by PANC (AT5G48840); evidence: PMID 14675432. Note: The Arabidopsis thaliana PANC gene was shown to complement the E. coli panC mutant AT1371 (deficient in pantoate:β-alanine ligase) albeit slightly less effectively than the wildtype E. coli gene.
4. (R)-pantothenate + ATP => H+ + (R)-4'-phosphopantothenate + ADP (EC 2.7.1.33; PANTOTHENATE-KIN-RXN)
   enzyme: pantothenate kinase [Arabidopsis thaliana], encoded by AT4G32180
   enzyme: pantothenate kinase 1 [Arabidopsis thaliana], encoded by AtCoaA (AT1G60440)
[coenzyme A biosynthesis I (bacteria)]
5. (R)-4'-phosphopantothenate + L-cysteine + CTP => (R)-4'-phosphopantothenoyl-L-cysteine + pyrophosphate + CMP + H+ (EC 6.3.2.5; P-PANTOCYSLIG-RXN)
   no enzyme is linked to this step in the database
6. H+ + (R)-4'-phosphopantothenoyl-L-cysteine => 4'-phosphopantetheine + CO2 (EC 4.1.1.36; P-PANTOCYSDECARB-RXN)
   enzyme: phosphopantothenoylcysteine decarboxylase [Arabidopsis thaliana], encoded by AtCoaC (AT3G18030); evidence: PMID 12860978, 12614618. Note: The cDNA encoding the phosphopantothenoylcysteine decarboxylase (PPCDC) was isolated from Arabidopsis thaliana and recombinantly expressed in E. coli. The molecular function was shown to liberate carbon dioxide forming 4'-phosphopantetheine. The enzyme has been crystallized and its reaction mechanism investigated.
   enzyme: phosphopantothenoylcysteine decarboxylase [Arabidopsis thaliana], encoded by AT1G48605
7. H+ + 4'-phosphopantetheine + ATP => 3'-dephospho-CoA + pyrophosphate (EC 2.7.7.3; PANTEPADENYLYLTRAN-RXN)
   enzyme: 4'-phosphopantetheine adenylyltransferase [Arabidopsis thaliana], encoded by AtCoaD (AT2G18250)
8. 3'-dephospho-CoA + ATP => coenzyme A + ADP + H+ (EC 2.7.1.24; DEPHOSPHOCOAKIN-RXN)
   enzyme: dephospho-CoA kinase [Chlamydomonas reinhardtii], encoded by Cre13.g586250
   enzyme: dephospho-CoA kinase [Arabidopsis thaliana], encoded by AtCoaE (AT2G27490)

Genes (10): PANB2, PANB1, PANC, AT4G32180, AtCoaA, AtCoaC, AT1G48605, AtCoaD, Cre13.g586250, AtCoaE

Identifier: PWY-4221ARA
Pathway class: Coenzyme A Biosynthesis
Sub-pathways: phosphopantothenate biosynthesis I; coenzyme A biosynthesis I (bacteria)
Linked pathways: β-alanine -> uracil degradation I (reductive) -> β-alanine biosynthesis II -> β-alanine biosynthesis I
References: PMID 12860978, 12614618, 16415216

Summary:
General background: Pantothenate (vitamin B5) is the universal precursor for the synthesis of the 4'-phosphopantetheine moiety of coenzyme A and acyl carrier protein. Only plants and microorganisms can synthesize pantothenate de novo. In contrast to the bacterial biosynthesis of pantothenate (phosphopantothenate biosynthesis I), plant pathways for pantothenate formation are incomplete. Coenzyme A (CoA), derived from pantothenate is a cofactor of ubiquitous occurrence in plants, bacteria and animals needed in a large number of enzymatic reactions central to intermediary metabolism, including the oxidation of fatty acids, carbohydrates, and amino acids. About the pathway: Feeding studies in Pisum sativum leaf discs support the existence of a similar biosynthesis pathway of pantothenate via pantoate: when fed with [14C]valine, the radiolabel was incorporated into α-oxoisovalerate, oxopantoate and pantoate. The last enzyme of the pathway: pantothenate synthetase catalyzes the formation of pantothenate from pantoate and β-alanine. The origin of plant β-alanine is uncertain but appears to be different from that of bacteria which synthesize it from L-aspartate. Instead plants seem to produce β-alanine from a variety of other sources, like polyamines, uracil and propionate (for one example, see β-alanine biosynthesis II) [PMID 16042590, 17932772]. The biosynthesis of CoA is carried out from pantothenate in five enzymatic steps. All of the enzymes involved have been recently identified in Arabidopsis thaliana and the metabolic sequence confirmed in vitro by combining the recombinant enzymes [PMID 12860978]. Pantothenate kinase, the enzyme catalyzing the first step, phosphorylates 4'-phosphopantothenate to 4'-phosphopantothenate followed by the addition of cysteine resulting in the formation of (R)-4'-phospho-N-pantothenoylcysteine (PPC). PPC is decarboxylated in the next reaction to 4'-phosphopantetheine and then in two successive reactions converted to CoA by the enzymatic action of 4'-phosphopantetheine adenylyltransferase and dephospho-CoA kinase [PMID 12860978] [PMID 12614618]. The reactions in the biosynthetic route towards CoA parallel the reaction sequence obtained in bacteria but differ regarding the functionality of the involved enzymes. In plants every step is catalyzed by single monofunctional enzymes, whereas in bacteria and mammals bifunctional enzymes are employed [PMID 16415216].
